thiamine diphosphate biosynthesis III (Staphylococcus)

Source: MetaCyc pathway diagram

Processes:
1. HMP-PP + 2-(2-carboxy-4-methylthiazol-5-yl)ethyl phosphate + 2 H+ => CO2 + thiamine phosphate + diphosphate
   catalysed by: ThiE
2. thiamine phosphate + H2O => thiamine + phosphate
   catalysed by: AT4G29530.1; RsgA; AT5G32470
3. ATP + thiamine => AMP + H+ + thiamine diphosphate
   catalysed by: thiamine pyrophosphokinase 1; ThiN; thiamine pyrophosphokinase 2; YOR143C

Identifier: PWY-6907
